Drug: Stiripentol (JAN/USAN/INN)
KEGG drug D05928
Also called: Diacomit (TN)

Properties
- Formula: C14H18O3
- Exact mass: 234.1256
- Mol weight: 234.29

Efficacy
- Anticonvulsant, Antiepileptic

Diseases
- Dravet syndrome

Metabolism
- Enzyme: CYP1A2, CYP2C19, CYP3A4

Interactions
- CYP inhibition: CYP1A2, CYP3A4, CYP2D6, CYP2C19, CYP2C9

Class
- Neuropsychiatric agent
- DG03199  Antiepileptic agent
- Metabolizing enzyme substrate
- DG01892  CYP1A2 substrate
- DG01639  CYP2C19 substrate
- DG01633  CYP3A/CYP3A4 substrate
- DG02913  CYP3A4 substrate
- Metabolizing enzyme inhibitor
- DG01634  CYP1A2 inhibitor
- DG01643  CYP2C9 inhibitor
- DG01933  CYP2C19 inhibitor
- DG01645  CYP2D6 inhibitor
- DG02852  CYP3A/CYP3A4 inhibitor
- DG01522  CYP3A4 inhibitor

Classification
- Anatomical Therapeutic Chemical (ATC) classification > N NERVOUS SYSTEM > N03 ANTIEPILEPTICS > N03A ANTIEPILEPTICS > N03AX Other antiepileptics > N03AX17 Stiripentol
- USP drug classification > Anticonvulsants > Anticonvulsants, Other > Stiripentol
- Therapeutic category of drugs in Japan > 1  Agents affecting nervous system and sensory organs > 11  Agents affecting central nervous system > 113  Antiepileptics > 1139  Others
- Drug groups > Neuropsychiatric agent > DG03199  Antiepileptic agent
- Drug groups > Metabolizing enzyme substrate > DG01892  CYP1A2 substrate
- Drug groups > Metabolizing enzyme substrate > DG01639  CYP2C19 substrate
- Drug groups > Metabolizing enzyme substrate > DG01633  CYP3A/CYP3A4 substrate > DG02913  CYP3A4 substrate
- Drug groups > Metabolizing enzyme inhibitor > DG01634  CYP1A2 inhibitor
- Drug groups > Metabolizing enzyme inhibitor > DG01643  CYP2C9 inhibitor
- Drug groups > Metabolizing enzyme inhibitor > DG01933  CYP2C19 inhibitor
- Drug groups > Metabolizing enzyme inhibitor > DG01645  CYP2D6 inhibitor
- Drug groups > Metabolizing enzyme inhibitor > DG02852  CYP3A/CYP3A4 inhibitor > DG01522  CYP3A4 inhibitor
- Drug classes > Neuropsychiatric agent > DG03199  Antiepileptic agent
- New drug approvals in the USA [br08319.html] > New molecular entities and new therapeutic biological products
- New drug approvals in Europe [br08329.html] > European public assessment reports (EPAR) authorised medicine
- New drug approvals in Japan [br08318.html] > Drugs with new active ingredients
- New drug approvals in the USA, Europe and Japan [br08328.html] > Approval dates by FDA, EMA and PMDA
- Drug metabolizing enzymes and transporters [br08309.html] > Drug metabolizing enzymes

Comment
- Therapeutic category: 1139
- ATC code: N03AX17
- Product: D05928<JP/US>

Cross-references
- CAS: 137767-55-6 49763-96-4
- PubChem: 47207586
- ChEBI: 228488
- LigandBox: D05928
- NIKKAJI: J10.374H
